unm_tg203b (ZFIN:ZDB-GENE-070117-212)
Organism: Danio rerio
Type: Gene Ontology causal activity model

Annotated activities:
- ZDB-GENE-070117-212 acts causally upstream of or within developmental pigmentation [mutant phenotype: PMID 9007256]